MNXR189856: D sorbitol dehydrogenase D fructose producing

Reaction: NADH (MNXM10) + beta-D-fructose (MNXM1364098) + H(+) (MNXM1) = D-sorbitol (MNXM736685) + NAD(+) (MNXM8)
Mass and charge balanced.
Compounds:
- NADH (MNXM10; chebi:57945), C21H27N7O14P2, charge -2, SMILES NC(=O)C1=CN([C@@H]2O[C@H](COP(=O)([O-])OP(=O)([O-])OC[C@H]3O[C@@H](N4C=NC5=C4N=CN=C5N)[C@H](O)[C@@H]3O)[C@@H](O)[C@H]2O)C=CC1
- beta-D-fructose (MNXM1364098; chebi:28645), C6H12O6, charge 0, SMILES OC[C@H]1O[C@](O)(CO)[C@@H](O)[C@@H]1O
- H(+) (MNXM1; mnx:PROTON), H, charge 1, SMILES [H+]
- D-sorbitol (MNXM736685; chebi:17924), C6H14O6, charge 0, SMILES OC[C@@H](O)[C@@H](O)[C@H](O)[C@@H](O)CO
- NAD(+) (MNXM8; chebi:57540), C21H26N7O14P2, charge -1, SMILES NC(=O)C1=CC=C[N+]([C@@H]2O[C@H](COP(=O)([O-])OP(=O)([O-])OC[C@H]3O[C@@H](N4C=NC5=C4N=CN=C5N)[C@H](O)[C@@H]3O)[C@@H](O)[C@H]2O)=C1
EC numbers: 1.1.1.14 (L-iditol 2-dehydrogenase); 1.1.1.15 (D-iditol 2-dehydrogenase)

The same reaction in each source database:
- BiGG SBTD_D2 (D sorbitol dehydrogenase D fructose producing): D-Fructose + H+ + Nicotinamide adenine dinucleotide - reduced = Nicotinamide adenine dinucleotide + D-Sorbitol
- ModelSEED rxn37282 (D-sorbitol 2-dehydrogenase; RXN-7644.c.metaexp.BETA-D-FRUCTOSE): NAD + Sorbitol = NADH + H+ + beta-D-Fructose
- VMH SBTD_D2: Nicotinamide adenine dinucleotide + D-glucitol => h + Nicotinamide adenine dinucleotide - reduced + D-Fructose
